Kcnq1ot1 (MGI:MGI:1926855)
GO-CAM causal activity model. Organism: Mus musculus.

Annotated activities:
- Kcnq1ot1 has chromatin binding; occurs in placenta [PMID 20573698]
- Kcnq1ot1 acts causally upstream of or within negative regulation of gene expression via chromosomal CpG island methylation [PMID 15340049, PMID 20573698]
- Kcnq1ot1 acts causally upstream of or within genomic imprinting [PMID 20573698]
- Kcnq1ot1 has protein binding; input Dnmt1 [PMID 20573698]
- Kcnq1ot1 has protein-containing complex binding [PMID 21172659]